Reactions and enzymes of one metabolic pathway
- lambda-carrageenase (EC 3.2.1.162): lambda-carrageenan + H2O = neo-lambda-carratetraose + neo-lambda-carrahexaose
   note: natural substrates
   ids: MetaCyc 3.2.1.162-RXN; BRENDA BS385075
- lambda-carrageenase (EC 3.2.1.162): neo-lambda-carrahexaose + H2O = neo-lambda-carratetraose + neo-lambda-carrabiose
   note: This enzyme catalyzes the endohydrolysis of (1→4)-β-linkages in the backbone of |FRAME: Lambda-Carrageenan|, resulting in the tetrasaccharide |FRAME: CPD-9439|.  The enzyme from Pseudoalteromonas sp. is specific for λ-carrageenan.  |FRAME: iota-Carrageenan "ι-Carrageenan"| (see |FRAME: 3.2.1.157-RXN "EC 3.2.1.157"|),  |FRAME: kappa-Carrageenan "κ-carrageenan"| (see |FRAME: 3.2.1.83-RXN "EC 3.2.1.83"|), |FRAME: Agaroses agarose| and |FRAME: Porphyrans porphyran| are not substrates.; natural substrates
   ids: MetaCyc RXN-12428; BRENDA BS423891
Gene names in square brackets are Swiss-Prot proteins with that EC number.

Pathway: lambda-carrageenan degradation (MetaCyc pathway; reactions matched in BKMS-react)